Organism: Homo sapiens

Complexes listed under this subunit:
1. [this subunit] x2 [PDB; PDB:9nu2, PDB:9nu3, PDB:9nu1, PDB:6tqk, PDB:7pfp, PDB:6tql, PDB:4wrn, PDB:6zs5]

Subunit: UMOD